ANGPT1: pathway-derived functional interactions
Reactome functional interaction network. Organism: Homo sapiens.

ANGPT1 acts on [activation, same complex, shared input] DOK2, PIK3CA, PIK3R1.
ANGPT1 acts on [activation] BMX, CRK, FES, MAPK14, MAPK8, MMP2, NCK1, NFKB1, PLD2, PLG, PTPRB, RASA1, RELA.
ANGPT1 acts on [catalysis, same complex, shared input] GRB14, GRB7.
ANGPT1 acts on [catalysis] HRAS, KRAS, NRAS.
ANGPT1 acts on and is acted on by [catalysis, same complex, same reaction, shared input] TEK.
ANGPT1 inhibits (-) and is acted on by [activation, inhibition] AGTR1, ETS1, FGF2, FOXO1.
ANGPT1 is acted on by [activation] FN1.
ANGPT1 is functionally linked, without direction, to [same complex, same reaction, shared input] SHC1.
ANGPT1 is functionally linked, without direction, to [same complex, shared input] GRB2, ITGA5, ITGB1, PIK3CB, PIK3R2, PTPN11, SOS1, TNIP2.
ANGPT1 is functionally linked, without direction, to [same reaction] F2.
ANGPT1 is inhibited by (-) [inhibition] ANGPT2.